Complex: Ng2-Grip1-Glur2 complex
Species: Mus musculus
Database: CORUM
Description: The authors propose that GRIP1 acts as a scaffolding molecule clustering NG2 and AMPA receptors in immature glia.
Functions: intracellular protein transport; protein targeting; synaptic transmission
Cell line: primary oligodendrocytes
Purification: anti bait coimmunoprecipitation
Reference: PMID 12458226

Subunits (3):
- Cspg4 (chondroitin sulfate proteoglycan 4): Chondroitin sulfate proteoglycan 4
- Gria2 (glutamate receptor, ionotropic, AMPA2 (alpha 2)): Glutamate receptor 2
- Grip1 (glutamate receptor interacting protein 1): Glutamate receptor-interacting protein 1
